Reaction: ATP + beta-Alanine + N(pai)-Methyl-L-histidine <-> H2O + Diphosphate + AMP + beta-Alanyl-N(pai)-methyl-L-histidine (SABIO-RK)